# Chlorbromuron
KEGG compound C11009

Properties:
* Formula: C9H10BrClN2O2
* Exact mass: 291.9614
* Mol weight: 293.5449

Classification:
* Pesticides > Obsolete pesticides > Herbicides > Phenylurea herbicides

Cross-references:
* CAS: 13360-45-7
* PubChem: 13192
* ChEBI: 3608
* NIKKAJI: J2.738C
